MNXR205391: reaction in the MetaNetX namespace

Reaction: (S)-carnitine [side 1] + Heptadecenoylcarnitine(8) [side 2] = (S)-carnitine [side 2] + Heptadecenoylcarnitine(8) [side 1]
Mass and charge balanced. Transport between compartments.
Compounds:
- (S)-carnitine (MNXM1105736; chebi:11060), C7H15NO3, charge 0, SMILES C[N+](C)(C)C[C@@H](O)CC(=O)[O-]
- Heptadecenoylcarnitine(8) (MNXM1560545; vmhM:M02103), C24H45NO4, charge 0, SMILES CCCCCCCCC=CCCCCCCC(=O)OC(CC(=O)[O-])C[N+](C)(C)C

The same reaction in each source database:
- VMH HMR_2652: L-Carnitine [cytosol] + Heptadecenoylcarnitine(8) [mitochondrion] => L-Carnitine [mitochondrion] + Heptadecenoylcarnitine(8) [cytosol]
- VMH HMR_2815: L-Carnitine [cytosol] + Heptadecenoylcarnitine(8) [endoplasmic reticulum] => L-Carnitine [endoplasmic reticulum] + Heptadecenoylcarnitine(8) [cytosol]
